Complex: NR3C2-TESMIN complex
Species: Homo sapiens
Database: CORUM
Description: Ligand-dependent formation of the NR3C2-TESMIN complex requires the presence of aldosterone but not of cortisol.
Synonyms: MR-TESMIN complex
Functions: nucleus; positive regulation of DNA-templated transcription; response to mineralocorticoid
Drugs: Using luciferase reporter gene experiments in CV-1 cells, it was shown that the non-FDA approved drug aldosterone but not cortisol increases the activity of the NR3C2-TESMIN complex (PMID: 24907116). Tesmin significantly enhances the very weak agonist activity of spironolactone.
Cell line: CV-1 cells
Purification: two hybrid; coimmunoprecipitation; gst pull down
Reference: PMID 24907116

Subunits (2):
- NR3C2 (nuclear receptor subfamily 3 group C member 2): Mineralocorticoid receptor
- TESMIN (testis expressed metallothionein like protein): Tesmin
